Regulon: TPP regulon
Species: Mycobacterium leprae TN
Database: RegPrecise 3
Biological process: Thiamine biosynthesis
Effector: Thiamine pyrophosphate
Regulator family: RF00059
Regulog: TPP - Mycobacteriaceae
Regulator type: RNA regulatory element
Size: 5 genes in 2 operons
Method: comparative genomics reconstruction; positions are relative to the first gene's start codon

Regulated operons:
Operon thiO-thiS-thiG
  Element: AACTTCAGTACACGG... at -130 (score 41.1)
  thiO (ML0299): Glycine oxidase ThiO (EC 1.4.3.19)
  thiS (ML0298): Sulfur carrier protein ThiS
  thiG (ML0297): Thiazole biosynthesis protein ThiG
Operon thiC-thiD
  Element: AAAAACCACGCGGGA... at -101 (score 55.4)
  thiC (ML0294): Thiamin biosynthesis protein ThiC
  thiD (ML0295): Phosphomethylpyrimidine kinase (EC 2.7.4.7)
